EC 1.11.1.19: dye decolorizing peroxidase (BRENDA) (part 5 of 7)

Ramzi, A.; Hyeon, J.; Han, S. Improved catalytic activities of a dye-decolorizing peroxidase (DyP) by overexpression of ALA and heme biosynthesis genes in Escherichia coli (2015), Process Biochem., 50, 1272-1276 .
Organisms: Bacillus subtilis
Substrates and products: Reactive Blue 19 + H2O2 + H+ -> ?
Cofactors: heme
Cloning: expressed in Escherichia coli BL21(DE3) cells
Names used: DyP

Linde, D.; Coscolin, C.; Liers, C.; Hofrichter, M.; Martinez, A.T.; Ruiz-Duenas, F.J. Heterologous expression and physicochemical characterization of a fungal dye-decolorizing peroxidase from Auricularia auricula-judae (2014), Protein Expr. Purif., 103, 28-37 .
Organisms: Auricularia auricula-judae
Protein: dyp1 (I2DBY1)
Substrates and products: 2,2'-azino-bis(3-ethylbenzothiazoline-6-sulfonic acid) + H2O2 -> ?; 2,6-dimethoxyphenol + H2O2 + H+ -> ?; Reactive Black 5 + H2O2 + H+ -> ?; Reactive Blue 19 + H2O2 + H+ -> ?; veratryl alcohol + H2O2 + H+ -> ? (very weak substrate)
Inhibitors (-): H2O2
KM: 0.03 mM for Reactive Black 5 (wild type enzyme, at pH 3.0 and 30°C); 0.12 mM for Reactive Blue 19 (wild type enzyme, at pH 3.5 and 30°C); 0.283 mM for 2,2'-azino-bis(3-ethylbenzothiazoline-6-sulfonic acid) (wild type enzyme, at pH 3.0 and 30°C); 1.32 mM for 2,6-dimethoxyphenol (wild type enzyme, at pH 3.0 and 30°C)
kcat: 10.6 s-1 for Reactive Black 5 (wild type enzyme, at pH 3.0 and 30°C); 420 s-1 for 2,6-dimethoxyphenol (wild type enzyme, at pH 3.0 and 30°C); 422 s-1 for Reactive Blue 19 (wild type enzyme, at pH 3.5 and 30°C); 654 s-1 for 2,2'-azino-bis(3-ethylbenzothiazoline-6-sulfonic acid) (wild type enzyme, at pH 3.0 and 30°C)
kcat/KM: 0.11 mM-1 s-1 for veratryl alcohol (wild type enzyme, at pH 2.5 and 30°C); 320 mM-1 s-1 for 2,6-dimethoxyphenol (wild type enzyme, at pH 3.0 and 30°C); 400 mM-1 s-1 for Reactive Black 5 (wild type enzyme, at pH 3.0 and 30°C); 2300 mM-1 s-1 for 2,2'-azino-bis(3-ethylbenzothiazoline-6-sulfonic acid) (wild type enzyme, at pH 3.0 and 30°C); 3600 mM-1 s-1 for Reactive Blue 19 (wild type enzyme, at pH 3.5 and 30°C)
Subunits: x * 47000, calculated from amino acid sequence
pI: 4.4 (isoelectric focusing)
pH stability: 4-9 (the enzyme shows more than 80% activity after 24 h at pH 4.0-9.0)
Thermal stability: 30-65 °C (the wild type enzyme remains stable after 24 h at 30-55°C and shows 50% activity after 24 h at 65.5°C)
Cloning: expressed in Escherichia coli BL21(DE3)pLyS cells
Purification: Q Sepharose column chromatography, Mono Q column chromatography, and Mono P column chromatography
Renaturation: with oxidized glutathione (1.5 mM), hemin (0.03 mM) and urea (0.8 M)
Names used: dye-decolorizing peroxidase; DyP

Min, K.; Gong, G.; Woo, H.M.; Kim, Y.; Um, Y. A dye-decolorizing peroxidase from Bacillus subtilis exhibiting substrate-dependent optimum temperature for dyes and beta-ether lignin dimer (2015), Sci. Rep., 5, 8245 .
Organisms: Bacillus subtilis, Bacillus subtilis KCTC2023
Substrates and products: 2,2'-azino-bis(3-ethylbenzothiazoline-6-sulfonic acid) + H2O2 -> ? [Bacillus subtilis, Bacillus subtilis KCTC2023]; 2,6-dimethoxyphenol + H2O2 + H+ -> ? [Bacillus subtilis, Bacillus subtilis KCTC2023]; Reactive Black 5 + H2O2 + H+ -> ? [Bacillus subtilis, Bacillus subtilis KCTC2023]; Reactive Blue 19 + H2O2 + H+ -> ? [Bacillus subtilis, Bacillus subtilis KCTC2023]; veratryl alcohol + H2O2 + H+ -> ? [Bacillus subtilis, Bacillus subtilis KCTC2023]; veratryl glycerol-beta-guaiacyl ether + H2O2 + H+ -> veratryl aldehyde + guaiacol + H2O [Bacillus subtilis]
Cofactors: heme [Bacillus subtilis]
Specific activity: 0.086 µmol/min/mg (with veratryl glycerol-beta-guaiacyl ether, at pH 3.0 and 50°C) [Bacillus subtilis]; 0.13 µmol/min/mg (with veratryl alcohol, at pH 3.0 and 50°C) [Bacillus subtilis]; 11.55 µmol/min/mg (with Reactive Blue 19, at pH 3.0 and 30°C) [Bacillus subtilis]; 17.65 µmol/min/mg (with Reactive Black 5, at pH 3.0 and 30°C) [Bacillus subtilis]; 66.8 µmol/min/mg (with 2,2'-azino-bis(3-ethylbenzothiazoline-6-sulfonic acid), at pH 3.0 and 50°C) [Bacillus subtilis]
Subunits: x * 48000, SDS-PAGE [Bacillus subtilis]
Temperature optimum: 30 °C (optimum temperature for dyes) [Bacillus subtilis]; 50 °C (optimum temperature for high redox potential substrates) [Bacillus subtilis]
Cloning: expressed in Escherichia coli BL21(DE3) cells [Bacillus subtilis]
Purification: Ni-NTA column chromatography, and Superdex 200 gel filtration [Bacillus subtilis]
Names used: dye-decolorizing peroxidase [Bacillus subtilis]; DyP [Bacillus subtilis]

Loncar, N.; Colpa, D.; Fraaije, M. Exploring the biocatalytic potential of a DyP-type peroxidase by profiling the substrate acceptance of Thermobifida fusca DyP peroxidase (2016), Tetrahedron, 72, 7276-7281 .
Organisms: Thermobifida fusca
Substrates and products: Acid Blue 129 + H2O2 + H+ -> ?; Acid Blue 80 + H2O2 + H+ -> ?; Acid Blue 9 + H2O2 + H+ -> ?; Acid Blue 93 + H2O2 + H+ -> ?; Acid Green 50 + H2O2 + H+ -> ?; Acid Orange 7 + H2O2 + H+ -> ?; Acid Red 14 + H2O2 + H+ -> ?; Acid Red 18 + H2O2 + H+ -> ?; Basic Yellow 2 + H2O2 + H+ -> ?; carminic acid + H2O2 + H+ -> ?; Cibacron Blue + H2O2 + H+ -> ?; copper phthalocyanine-3,4',4',4'''-tetrasulfonic acid + H2O2 + H+ -> ?; crocin + H2O2 + H+ -> ?; Crystal Violet + H2O2 + H+ -> ?; curcumin + H2O2 + H+ -> ?; Direct Red 80 + H2O2 + H+ -> ?; Disperse Blue 1 + H2O2 + H+ -> ?; Eosin Y + H2O2 + H+ -> ?; fluorescein + H2O2 + H+ -> ?; Indigo Carmine + H2O2 + H+ -> ?; indigotetrasulfonate + H2O2 + H+ -> ?; Reactive Black 5 + H2O2 + H+ -> ?; Reactive Blue 19 + H2O2 + H+ -> ?; Reactive Blue 4 + H2O2 + H+ -> ?; Reactive Red 120 + H2O2 + H+ -> ?; Reactive Red 2 + H2O2 + H+ -> ?; rhodamine B + H2O2 + H+ -> ?
Cloning: expressed in Escherichia coli Top10 cells
Purification: Ni-Sepharose column chromatography
Names used: dye-decolorizing peroxidase; DyP

Dhankhar, P.; Dalal, V.; Mahto, J.K.; Gurjar, B.R.; Tomar, S.; Sharma, A.K.; Kumar, P. Characterization of dye-decolorizing peroxidase from Bacillus subtilis (2020), Arch. Biochem. Biophys., 693, 108590 .
Organisms: Bacillus subtilis, Bacillus subtilis 168
Protein: efeB (P39597) [Bacillus subtilis, Bacillus subtilis 168]
Substrates and products: Malachite Green + H2O2 + H+ -> oxidized Malachite Green + H2O (73.63% decolorization after 30 min) [Bacillus subtilis, Bacillus subtilis 168]; Methyl Violet + H2O2 + H+ -> oxidized Methyl Violet + H2O (63.89% decolorization after 30 min) [Bacillus subtilis, Bacillus subtilis 168]; Reactive Black 5 + H2O2 + H+ -> oxidized Reactive Black 5 + H2O (32.96% decolorization after 30 min) [Bacillus subtilis, Bacillus subtilis 168]
Cofactors: heme [Bacillus subtilis]
KM: 0.0424 mM for Reactive Black 5 (at pH 4.0 and 25°C) [Bacillus subtilis]; 0.0442 mM for Methyl Violet (at pH 4.0 and 25°C) [Bacillus subtilis]; 0.072 mM for malachite green (at pH 4.0 and 25°C) [Bacillus subtilis]
kcat: 0.015 s-1 for Reactive Black 5 (at pH 4.0 and 25°C) [Bacillus subtilis]; 0.022 s-1 for Methyl Violet (at pH 4.0 and 25°C) [Bacillus subtilis]; 0.0456 s-1 for malachite green (at pH 4.0 and 25°C) [Bacillus subtilis]
kcat/KM: 0.36 mM-1 s-1 for Reactive Black 5 (at pH 4.0 and 25°C) [Bacillus subtilis]; 0.5 mM-1 s-1 for Methyl Violet (at pH 4.0 and 25°C) [Bacillus subtilis]; 0.63 mM-1 s-1 for malachite green (at pH 4.0 and 25°C) [Bacillus subtilis]
Subunits: homodimer (2 * 41000, SDS-PAGE) [Bacillus subtilis]
pH optimum: 3 (pH optimum for reaction with Reactive Black 5) [Bacillus subtilis]; 4 (pH optimum for reaction with Malchite Green and Methyl Violet) [Bacillus subtilis]
pH range: 2-5 (the enzyme retains over 60-70% of the peak activity at pH 3.0 and 5.0 for both Malchite Green and Methyl Violet. The enzyme retains more than 60% of its activity at pH 2.0 and 4.0 for Reactive Black 5) [Bacillus subtilis]
Temperature range: 4-40 °C (the enzyme is highly active (more than 90% activity) between 4 and 30°C and shows about 60% and 30% activity at 40°C and 50°C, respectively) [Bacillus subtilis]
Crystal structure: HEPES-bound enzyme, sitting drop vapor diffusion method, using 25% (v/v) 2-methyl-2,4-pentanediol, 50 mM HEPES, pH 7.0 [Bacillus subtilis]
Cloning: expressed in Escherichia coli BL21(DE3) cells [Bacillus subtilis]
Purification: Ni-NTA agarose column chromatography [Bacillus subtilis]
Names used: dye-decolorizing peroxidase [Bacillus subtilis]; DyP [Bacillus subtilis]

Kimani, V.; Ullrich, R.; Buettner, E.; Herzog, R.; Kellner, H.; Jehmlich, N.; Hofrichter, M.; Liers, C. First dye-decolorizing peroxidase from an ascomycetous fungus secreted by Xylaria grammica (2021), Biomolecules, 11, 1391 .
Organisms: Xylaria grammica, Xylaria grammica IHIA82
Substrates and products: 2,2'-azino-bis(3-ethylbenzothiazoline-6-sulfonic acid) + H2O2 + H+ -> oxidized 2,2'-azino-bis(3-ethylbenzothiazoline-6-sulfonic acid) + H2O [Xylaria grammica, Xylaria grammica IHIA82]; 2,6-dimethoxyphenol + H2O2 + H+ -> oxidized 2,6-dimethoxyphenol + H2O [Xylaria grammica, Xylaria grammica IHIA82]; Mn2+ + H2O2 + H+ -> Mn3+ + 2 H2O [Xylaria grammica, Xylaria grammica IHIA82]; Reactive Blue 5 + H2O2 + H+ -> oxidized Reactive Blue 5 + H2O [Xylaria grammica, Xylaria grammica IHIA82]; veratryl alcohol + H2O2 + H+ -> veratraldehyde + H2O [Xylaria grammica, Xylaria grammica IHIA82]
KM: 0.012 mM for 2,6-dimethoxyphenol (at pH 4.5 and 25°C) [Xylaria grammica]; 0.041 mM for 2,2'-azino-bis(3-ethylbenzothiazoline-6-sulfonic acid) (at pH 4.5 and 25°C) [Xylaria grammica]; 0.041 mM for Reactive Blue 5 (at pH 4.5 and 25°C) [Xylaria grammica]; 0.049 mM for Mn2+ (at pH 4.5 and 25°C) [Xylaria grammica]
kcat: 0.4 s-1 for Mn2+ (at pH 4.5 and 25°C) [Xylaria grammica]; 12 s-1 for 2,2'-azino-bis(3-ethylbenzothiazoline-6-sulfonic acid) (at pH 4.5 and 25°C) [Xylaria grammica]; 20 s-1 for Reactive Blue 5 (at pH 4.5 and 25°C) [Xylaria grammica]; 29 s-1 for 2,6-dimethoxyphenol (at pH 4.5 and 25°C) [Xylaria grammica]
kcat/KM: 8 mM-1 s-1 for Mn2+ (at pH 4.5 and 25°C) [Xylaria grammica]; 287 mM-1 s-1 for 2,2'-azino-bis(3-ethylbenzothiazoline-6-sulfonic acid) (at pH 4.5 and 25°C) [Xylaria grammica]; 495 mM-1 s-1 for Reactive Blue 5 (at pH 4.5 and 25°C) [Xylaria grammica]; 2499 mM-1 s-1 for 2,6-dimethoxyphenol (at pH 4.5 and 25°C) [Xylaria grammica]
Specific activity: 3.4 µmol/min/mg (culture filtrate, at pH 4.5 and 25°C) [Xylaria grammica]; 51 µmol/min/mg (after 15fold purification, at pH 4.5 and 25°C) [Xylaria grammica]
Subunits: x * 49000, SDS-PAGE [Xylaria grammica]
pH optimum: 3.5 (pH optimum for the oxidation of 2,6-dimethoxyphenol) [Xylaria grammica]; 4 (pH optimum for the oxidation of Reactive Blue 5) [Xylaria grammica]; 4.5 (pH optimum for the oxidation of Mn2+) [Xylaria grammica]
pH range: 3-4.5 (the oxidation of 2,6-dimethoxyphenol occurs with with approximately 95% and 90% of the maximum activity at pH 3.0 and 4.0, respectively. Above pH 4.0, 2,6-dimethoxyphenol oxidation drops rapidly to 20% at pH 5.0 and to almost zero at pH 6.0. On the other hand, over 40% activity remains at pH 2.0. The oxidation of Reactive Blue 5 occurs with with approximately 50% of the maximum activity at pH 3.0 and 4.5, respectively) [Xylaria grammica]; 4-5.5 (the curve for the oxidation of Mn2+ shows appreciable activities down to pH 4.0 and up to pH 5.5 (80-90% in relation to the maximal activity). Mn2+ oxidizing activities are still detectable at less optimal pH above 5.5) [Xylaria grammica]
Purification: Q-Sepharose column chromatography, Superdex 75 gel filtration, and MonoQ column chromatography [Xylaria grammica]
Names used: dye-decolorizing peroxidase [Xylaria grammica]; DyP [Xylaria grammica]

Wasak, A.; Drozd, R.; Struk, A.; Grygorcewicz, B. Entrapment of DyP-type peroxidase from Pseudomonas fluorescens Pf-5 into Ca-alginate magnetic beads (2018), Biotechnol. Appl. Biochem., 65, 238-245 .
Organisms: Pseudomonas fluorescens, Pseudomonas fluorescens Pf-5
Substrates and products: 2,2'-azino-bis(3-ethylbenzothiazoline-6-sulfonic acid) + H2O2 + H+ -> oxidized 2,2'-azino-bis(3-ethylbenzothiazoline-6-sulfonic acid) + H2O [Pseudomonas fluorescens, Pseudomonas fluorescens Pf-5]; Reactive Blue 5 + H2O2 + H+ -> oxidized Reactive Blue 5 + H2O (the immobilized enzyme is able to decolorize Reactive Blue 5 at concentrations of 0.1, 0.05, and 0.01% (w/v) with efficiency rates of about 20, 29, and 45%, respectively) [Pseudomonas fluorescens, Pseudomonas fluorescens Pf-5]
pH optimum: 5.5 (pH optimum for free enzyme) [Pseudomonas fluorescens]; 7 (pH optimum for enzyme immobilized in Ca-alginate ferromagnetic beads) [Pseudomonas fluorescens]
pH range: 5.5-8 (free enzyme shows 25% of initial activity within a pH range between 6.0 and 8.0. The immobilized enzyme displays better activity in a broader pH range than the free peroxidase, which reaches around 58, 72, 82, 88, and 71% at pH 5.5, 6.0, 6.5, 7.5, and 8.0, respectively) [Pseudomonas fluorescens]
Temperature optimum: 30 °C (temperature optimum for free enzyme) [Pseudomonas fluorescens]; 40 °C (temperature optimum for enzyme immobilized in Ca-alginate ferromagnetic beads) [Pseudomonas fluorescens]
pH stability: 4-6 (the immobilized enzyme has an optimum stability at pH ranging from 5.5 to 6.0 compared with pH ranging from 4.0 to 5.0 for the free peroxidase. In these pH ranges, both enzymes show 50% activity after 72 h incubation) [Pseudomonas fluorescens]
Stability: after five cycles, the Ca-alginate-immobilized enzyme system retains more than 58% of its initial activity [Pseudomonas fluorescens]
Cloning: expressed in Escherichia coli BL21 cells [Pseudomonas fluorescens]
Purification: Ni-NTA resin column chromatography [Pseudomonas fluorescens]
Names used: dye decolorizing peroxidases type B [Pseudomonas fluorescens]; DyP1B [Pseudomonas fluorescens]

Li, L.; Wang, T.; Chen, T.; Huang, W.; Zhang, Y.; Jia, R.; He, C. Revealing two important tryptophan residues with completely different roles in a dye-decolorizing peroxidase from Irpex lacteus F17 (2021), Biotechnol. Biofuels, 14, 128 .
Organisms: Irpex lacteus, Irpex lacteus F17
Protein: A0A2P1C6N4 [Irpex lacteus, Irpex lacteus F17]
Substrates and products: 2,2'-azino-bis(3-ethylbenzothiazoline-6-sulfonic acid) + H2O2 + 2 H+ -> oxidized 2,2'-azino-bis(3-ethylbenzothiazoline-6-sulfonic acid) + 2 H2O [Irpex lacteus, Irpex lacteus F17]; 2,6-dimethoxyphenol + H2O2 + H+ -> oxidized 2,6-dimethoxyphenol + H2O [Irpex lacteus, Irpex lacteus F17]; Direct Sky Blue 5B + H2O2 + H+ -> ? [Irpex lacteus]; guaiacol + H2O2 + H+ -> oxidized guaiacol + H2O [Irpex lacteus, Irpex lacteus F17]; Methyl Orange + H2O2 + H+ -> ? [Irpex lacteus]; Reactive Blue 19 + H2O2 + H+ -> oxidized Reactive Blue 19 + H2O [Irpex lacteus]; Reactive Blue 4 + H2O2 + H+ -> oxidized Reactive Blue 4 + H2O [Irpex lacteus, Irpex lacteus F17]; Reactive Blue 5 + H2O2 + H+ -> oxidized Reactive Blue 5 + H2O [Irpex lacteus, Irpex lacteus F17]; Reactive Violet 5 + H2O2 + H+ -> ? [Irpex lacteus]
Cofactors: heme [Irpex lacteus]
KM: 0.00898 mM for 2,6-dimethoxyphenol (wild type enzyme, at pH 3.5 and 35°C) [Irpex lacteus]; 0.01947 mM for 2,2'-azino-bis(3-ethylbenzothiazoline-6-sulfonic acid) (mutant enzyme W264R, at pH 3.5 and 35°C) [Irpex lacteus]; 0.02008 mM for H2O2 (mutant enzyme W380Y, at pH 3.5 and 35°C) [Irpex lacteus]; 0.0276 mM for Reactive Blue 19 (mutant enzyme W264F, at pH 3.5 and 35°C) [Irpex lacteus]; 0.04264 mM for 2,6-dimethoxyphenol (mutant enzyme W264H, at pH 3.5 and 35°C) [Irpex lacteus]; 0.0623 mM for 2,2'-azino-bis(3-ethylbenzothiazoline-6-sulfonic acid) (mutant enzyme W264Y, at pH 3.5 and 35°C) [Irpex lacteus]; 0.06321 mM for 2,2'-azino-bis(3-ethylbenzothiazoline-6-sulfonic acid) (mutant enzyme W147F, at pH 3.5 and 35°C) [Irpex lacteus]; 0.06644 mM for 2,2'-azino-bis(3-ethylbenzothiazoline-6-sulfonic acid) (mutant enzyme W109F, at pH 3.5 and 35°C) [Irpex lacteus]; 0.0665 mM for Reactive Blue 19 (mutant enzyme W264H, at pH 3.5 and 35°C) [Irpex lacteus]; 0.06729 mM for 2,2'-azino-bis(3-ethylbenzothiazoline-6-sulfonic acid) (wild type enzyme, at pH 3.5 and 35°C) [Irpex lacteus]; 0.0689 mM for 2,2'-azino-bis(3-ethylbenzothiazoline-6-sulfonic acid) (mutant enzyme W264H, at pH 3.5 and 35°C) [Irpex lacteus]; 0.06919 mM for 2,6-dimethoxyphenol (mutant enzyme W147F, at pH 3.5 and 35°C) [Irpex lacteus]; 0.07148 mM for 2,2'-azino-bis(3-ethylbenzothiazoline-6-sulfonic acid) (mutant enzyme W212F, at pH 3.5 and 35°C) [Irpex lacteus]; 0.07187 mM for 2,2'-azino-bis(3-ethylbenzothiazoline-6-sulfonic acid) (mutant enzyme W264F, at pH 3.5 and 35°C) [Irpex lacteus]; 0.07404 mM for Reactive Blue 19 (mutant enzyme W212F, at pH 3.5 and 35°C) [Irpex lacteus]; 0.08448 mM for H2O2 (wild type enzyme, at pH 3.5 and 35°C) [Irpex lacteus]; 0.08667 mM for 2,6-dimethoxyphenol (mutant enzyme W212F, at pH 3.5 and 35°C) [Irpex lacteus]; 0.08688 mM for Reactive Blue 19 (mutant enzyme W109F, at pH 3.5 and 35°C) [Irpex lacteus]; 0.09759 mM for Reactive Blue 19 (mutant enzyme W147F, at pH 3.5 and 35°C) [Irpex lacteus]; 0.13987 mM for Reactive Blue 19 (wild type enzyme, at pH 3.5 and 35°C) [Irpex lacteus]; 0.17271 mM for 2,6-dimethoxyphenol (mutant enzyme W109F, at pH 3.5 and 35°C) [Irpex lacteus]; 0.22905 mM for 2,6-dimethoxyphenol (mutant enzyme W264F, at pH 3.5 and 35°C) [Irpex lacteus]; 0.27507 mM for 2,2'-azino-bis(3-ethylbenzothiazoline-6-sulfonic acid) (mutant enzyme W380Y, at pH 3.5 and 35°C) [Irpex lacteus]; 0.752 mM for 2,2'-azino-bis(3-ethylbenzothiazoline-6-sulfonic acid) (mutant enzyme W380F, at pH 3.5 and 35°C) [Irpex lacteus]; 0.953 mM for 2,6-dimethoxyphenol (mutant enzyme W264Y, at pH 3.5 and 35°C) [Irpex lacteus]; 1.082 mM for 2,6-dimethoxyphenol (mutant enzyme W264R, at pH 3.5 and 35°C) [Irpex lacteus]
kcat: 18.28 s-1 for 2,6-dimethoxyphenol (mutant enzyme W264R, at pH 3.5 and 35°C) [Irpex lacteus]; 46.11 s-1 for Reactive Blue 19 (mutant enzyme W264F, at pH 3.5 and 35°C) [Irpex lacteus]; 52.78 s-1 for 2,2'-azino-bis(3-ethylbenzothiazoline-6-sulfonic acid) (mutant enzyme W264R, at pH 3.5 and 35°C) [Irpex lacteus]; 54.29 s-1 for 2,6-dimethoxyphenol (mutant enzyme W264H, at pH 3.5 and 35°C) [Irpex lacteus]; 56.25 s-1 for 2,6-dimethoxyphenol (mutant enzyme W264Y, at pH 3.5 and 35°C) [Irpex lacteus]; 58.99 s-1 for 2,6-dimethoxyphenol (wild type enzyme, at pH 3.5 and 35°C) [Irpex lacteus]; 63.75 s-1 for 2,6-dimethoxyphenol (mutant enzyme W212F, at pH 3.5 and 35°C) [Irpex lacteus]; 69.65 s-1 for 2,6-dimethoxyphenol (mutant enzyme W109F, at pH 3.5 and 35°C) [Irpex lacteus]; 71.21 s-1 for 2,6-dimethoxyphenol (mutant enzyme W264F, at pH 3.5 and 35°C) [Irpex lacteus]; 72.66 s-1 for 2,6-dimethoxyphenol (mutant enzyme W147F, at pH 3.5 and 35°C) [Irpex lacteus]; 86.87 s-1 for Reactive Blue 19 (mutant enzyme W264H, at pH 3.5 and 35°C) [Irpex lacteus]; 88.38 s-1 for 2,2'-azino-bis(3-ethylbenzothiazoline-6-sulfonic acid) (mutant enzyme W380Y, at pH 3.5 and 35°C) [Irpex lacteus]; 108.79 s-1 for Reactive Blue 19 (mutant enzyme W212F, at pH 3.5 and 35°C) [Irpex lacteus]; 112.63 s-1 for Reactive Blue 19 (mutant enzyme W109F, at pH 3.5 and 35°C) [Irpex lacteus]; 148.99 s-1 for Reactive Blue 19 (mutant enzyme W147F, at pH 3.5 and 35°C) [Irpex lacteus]; 165.65 s-1 for H2O2 (mutant enzyme W380Y, at pH 3.5 and 35°C) [Irpex lacteus]; 187.9 s-1 for Reactive Blue 19 (wild type enzyme, at pH 3.5 and 35°C) [Irpex lacteus]; 243.13 s-1 for 2,2'-azino-bis(3-ethylbenzothiazoline-6-sulfonic acid) (mutant enzyme W264Y, at pH 3.5 and 35°C) [Irpex lacteus]; 316.16 s-1 for 2,2'-azino-bis(3-ethylbenzothiazoline-6-sulfonic acid) (mutant enzyme W380F, at pH 3.5 and 35°C) [Irpex lacteus]; 384.85 s-1 for 2,2'-azino-bis(3-ethylbenzothiazoline-6-sulfonic acid) (mutant enzyme W264F, at pH 3.5 and 35°C) [Irpex lacteus]; 602.5 s-1 for 2,2'-azino-bis(3-ethylbenzothiazoline-6-sulfonic acid) (mutant enzyme W109F, at pH 3.5 and 35°C) [Irpex lacteus]; 665.1 s-1 for 2,2'-azino-bis(3-ethylbenzothiazoline-6-sulfonic acid) (mutant enzyme W212F, at pH 3.5 and 35°C) [Irpex lacteus]; 684.34 s-1 for 2,2'-azino-bis(3-ethylbenzothiazoline-6-sulfonic acid) (mutant enzyme W264H, at pH 3.5 and 35°C) [Irpex lacteus]; 786.7 s-1 for 2,2'-azino-bis(3-ethylbenzothiazoline-6-sulfonic acid) (mutant enzyme W147F, at pH 3.5 and 35°C) [Irpex lacteus]; 790 s-1 for 2,2'-azino-bis(3-ethylbenzothiazoline-6-sulfonic acid) (wild type enzyme, at pH 3.5 and 35°C) [Irpex lacteus]; 1025 s-1 for H2O2 (wild type enzyme, at pH 3.5 and 35°C) [Irpex lacteus]
kcat/KM: 16.9 mM-1 s-1 for 2,6-dimethoxyphenol (mutant enzyme W264R, at pH 3.5 and 35°C) [Irpex lacteus]; 59 mM-1 s-1 for 2,6-dimethoxyphenol (mutant enzyme W264Y, at pH 3.5 and 35°C) [Irpex lacteus]; 311 mM-1 s-1 for 2,6-dimethoxyphenol (mutant enzyme W264F, at pH 3.5 and 35°C) [Irpex lacteus]; 321 mM-1 s-1 for 2,2'-azino-bis(3-ethylbenzothiazoline-6-sulfonic acid) (mutant enzyme W380Y, at pH 3.5 and 35°C) [Irpex lacteus]; 403 mM-1 s-1 for 2,6-dimethoxyphenol (mutant enzyme W109F, at pH 3.5 and 35°C) [Irpex lacteus]; 420 mM-1 s-1 for 2,2'-azino-bis(3-ethylbenzothiazoline-6-sulfonic acid) (mutant enzyme W380F, at pH 3.5 and 35°C) [Irpex lacteus]; 730 mM-1 s-1 for 2,6-dimethoxyphenol (mutant enzyme W212F, at pH 3.5 and 35°C) [Irpex lacteus]; 1050 mM-1 s-1 for 2,6-dimethoxyphenol (mutant enzyme W147F, at pH 3.5 and 35°C) [Irpex lacteus]; 1270 mM-1 s-1 for 2,6-dimethoxyphenol (mutant enzyme W264H, at pH 3.5 and 35°C) [Irpex lacteus]; 1300 mM-1 s-1 for Reactive Blue 19 (mutant enzyme W109F, at pH 3.5 and 35°C) [Irpex lacteus]; 1310 mM-1 s-1 for Reactive Blue 19 (mutant enzyme W264H, at pH 3.5 and 35°C) [Irpex lacteus]; 1340 mM-1 s-1 for Reactive Blue 19 (wild type enzyme, at pH 3.5 and 35°C) [Irpex lacteus]; 1470 mM-1 s-1 for Reactive Blue 19 (mutant enzyme W212F, at pH 3.5 and 35°C) [Irpex lacteus]; 1530 mM-1 s-1 for Reactive Blue 19 (mutant enzyme W147F, at pH 3.5 and 35°C) [Irpex lacteus]; 1670 mM-1 s-1 for Reactive Blue 19 (mutant enzyme W264F, at pH 3.5 and 35°C) [Irpex lacteus]; 2710 mM-1 s-1 for 2,2'-azino-bis(3-ethylbenzothiazoline-6-sulfonic acid) (mutant enzyme W264R, at pH 3.5 and 35°C) [Irpex lacteus]; 3900 mM-1 s-1 for 2,2'-azino-bis(3-ethylbenzothiazoline-6-sulfonic acid) (mutant enzyme W264Y, at pH 3.5 and 35°C) [Irpex lacteus]; 5350 mM-1 s-1 for 2,2'-azino-bis(3-ethylbenzothiazoline-6-sulfonic acid) (mutant enzyme W264F, at pH 3.5 and 35°C) [Irpex lacteus]; 6570 mM-1 s-1 for 2,6-dimethoxyphenol (wild type enzyme, at pH 3.5 and 35°C) [Irpex lacteus]; 8250 mM-1 s-1 for H2O2 (mutant enzyme W380Y, at pH 3.5 and 35°C) [Irpex lacteus]; 9030 mM-1 s-1 for 2,2'-azino-bis(3-ethylbenzothiazoline-6-sulfonic acid) (mutant enzyme W109F, at pH 3.5 and 35°C) [Irpex lacteus]; 9300 mM-1 s-1 for 2,2'-azino-bis(3-ethylbenzothiazoline-6-sulfonic acid) (mutant enzyme W212F, at pH 3.5 and 35°C) [Irpex lacteus]; 9930 mM-1 s-1 for 2,2'-azino-bis(3-ethylbenzothiazoline-6-sulfonic acid) (mutant enzyme W264H, at pH 3.5 and 35°C) [Irpex lacteus]; 11700 mM-1 s-1 for 2,2'-azino-bis(3-ethylbenzothiazoline-6-sulfonic acid) (wild type enzyme, at pH 3.5 and 35°C) [Irpex lacteus]; 12100 mM-1 s-1 for H2O2 (wild type enzyme, at pH 3.5 and 35°C) [Irpex lacteus]; 12500 mM-1 s-1 for 2,2'-azino-bis(3-ethylbenzothiazoline-6-sulfonic acid) (mutant enzyme W147F, at pH 3.5 and 35°C) [Irpex lacteus]
Variants: W109F (the mutant shows decreased oxidative activity and decolorizing ability compared to the wild type enzyme) [Irpex lacteus]; W147F (the mutant shows decreased oxidative activity and increased decolorizing ability compared to the wild type enzyme) [Irpex lacteus]; W212F (the mutant shows decreased oxidative activity and increased decolorizing ability compared to the wild type enzyme) [Irpex lacteus]; W264D (inactive) [Irpex lacteus]; W264E (inactive) [Irpex lacteus]; W264F (the mutant shows decreased oxidative activity and increased decolorizing ability compared to the wild type enzyme) [Irpex lacteus]; W264G (inactive) [Irpex lacteus]; W264H (the mutant shows decreased oxidative activity and decolorizing ability compared to the wild type enzyme) [Irpex lacteus]; W264L (inactive) [Irpex lacteus]; W264R (inactive) [Irpex lacteus]; W264Y (the mutant shows decreased oxidative activity and decolorizing ability compared to the wild type enzyme) [Irpex lacteus]; W380F (the mutant shows severely decreased oxidative activity and decolorizing ability compared to the wild type enzyme) [Irpex lacteus]; W380G (the mutant shows decreased oxidative activity and decolorizing ability compared to the wild type enzyme) [Irpex lacteus]; W380Y (the mutation does not weaken the first step of the catalytic cycles (oxidation of the resting state Fe3+ by H2O2) significantly, but it weakens the oxidation of 2,2'-azino-bis(3-ethylbenzothiazoline-6-sulfonic acid) and other reducing substrates which has a larger size than H2O2) [Irpex lacteus]
Crystal structure: sitting drop vapor diffusion method, using 0.2 M ammonium acetate, 0.1 M sodium acetate trihydrate and 34% (w/v) PEG 4000 [Irpex lacteus]
Cloning: expressed in Escherichia coli Rosetta cells [Irpex lacteus]
Purification: Ni-NTA column chromatography and Superdex 75 gel filtration [Irpex lacteus]
Names used: dye-decolorizing peroxidase [Irpex lacteus]; DyP4 [Irpex lacteus]

Feng, C.; Pan, M.; Tang, L. 5-Aminolevulinic acid level and dye-decolorizing peroxidase expression regulate heme synthesis in Escherichia coli (2022), Biotechnol. Lett., 44, 271-277 .
Organisms: Thermobifida fusca
Protein: Tfu_3078 (Q47KB1)
Substrates and products: 2,2'-azino-bis(3-ethylbenzothiazoline-6-sulfonic acid) + H2O2 + H+ -> oxidized 2,2'-azino-bis(3-ethylbenzothiazoline-6-sulfonic acid) + H2O
Cofactors: heme
Cloning: expressed in Escherichia coli BL21(DE3) cells
Names used: dye-decolorizing peroxidase; DyP

Xu, L.; Sun, J.; Qaria, M.; Gao, L.; Zhu, D. Dye decoloring peroxidase structure, catalytic properties and applications Current advancement and futurity (2021), Catalysts, 11, 955 .
Organisms: Bacillus subtilis, Bacillus subtilis 168, Pleurotus sapidus, Saccharomonospora viridis, Thermobifida fusca, Thermomonospora curvata
Natural substrates and products: Reactive Blue 5 + 2 H2O2 -> phthalate + 2,2'-disulfonyl azobenzene + 3-[(4-amino-6-chloro-1,3,5-triazin-2-yl)amino]benzenesulfonate + 2 H2O [Bacillus subtilis, Thermobifida fusca, Thermomonospora curvata, Pleurotus sapidus, Saccharomonospora viridis, Bacillus subtilis 168]
Substrates and products: Acid Blue 129 + H2O2 + H+ -> oxidized Acid Blue 129 + ? + H2O [Thermobifida fusca]; crocetin + H2O2 + H+ -> oxidized crocetin + ? + H2O [Thermobifida fusca]; Eosin Y + H2O2 + H+ -> oxidized Eosin Y + ? + H2O [Thermobifida fusca]; guaiacyl ether + H2O2 + H+ -> cresol + ? [Thermomonospora curvata]; isopropylglycerol-beta-guaifenesin + H2O2 + H+ -> veratrylaldehyde + ? [Bacillus subtilis, Bacillus subtilis 168]; Reactive Blue 14 + H2O2 + H+ -> oxidized Reactive Blue 14 + ? + H2O [Thermobifida fusca]; Reactive Blue 19 + H2O2 + H+ -> oxidized Reactive Blue 19 + ? + H2O [Thermobifida fusca]
Cofactors: heme [Bacillus subtilis, Thermobifida fusca, Thermomonospora curvata, Pleurotus sapidus, Saccharomonospora viridis]
Metals and ions: Mn2+ (Mn2+ can improve the catalytic efficiency of the enzyme) [Bacillus subtilis, Thermobifida fusca, Thermomonospora curvata, Pleurotus sapidus, Saccharomonospora viridis]
pH optimum: 7 [Saccharomonospora viridis]
Temperature optimum: 70 °C [Saccharomonospora viridis]
Application: degradation (degradation of lignin derivatives) [Bacillus subtilis, Thermobifida fusca, Thermomonospora curvata, Pleurotus sapidus]
Names used: DyP [Bacillus subtilis, Thermobifida fusca, Thermomonospora curvata, Pleurotus sapidus, Saccharomonospora viridis]; reactiveblue-5: hydrogen-peroxide oxidoreductase [Bacillus subtilis, Thermobifida fusca, Thermomonospora curvata, Pleurotus sapidus, Saccharomonospora viridis]

Chaplin, A.; Chicano, T.; Hampshire, B.; Wilson, M.; Hough, M.; Svistunenko, D.; Worrall, J. An Aromatic dyad motif in dye decolourising peroxidases has implications for free radical formation and catalysis (2019), Chem. Eur. J., 25, 6141-6153 .
Organisms: Streptomyces lividans
Substrates and products: 2,2'-azino-bis(3-ethylbenzothiazoline-6-sulfonic acid) + H2O2 + H+ -> oxidized 2,2'-azino-bis(3-ethylbenzothiazoline-6-sulfonic acid) + H2O
Cofactors: heme
KM: 0.7 mM for 2,2'-azino-bis(3-ethylbenzothiazoline-6-sulfonic acid) (wild type enzyme, at pH 5.0 and 25°C); 1.3 mM for 2,2'-azino-bis(3-ethylbenzothiazoline-6-sulfonic acid) (mutant enzyme Y288F, at pH 5.0 and 25°C); 1.8 mM for 2,2'-azino-bis(3-ethylbenzothiazoline-6-sulfonic acid) (mutant enzyme Y437F, at pH 5.0 and 25°C); 6.3 mM for 2,2'-azino-bis(3-ethylbenzothiazoline-6-sulfonic acid) (mutant enzyme Y374F, at pH 5.0 and 25°C)
kcat: 1.1 s-1 for 2,2'-azino-bis(3-ethylbenzothiazoline-6-sulfonic acid) (wild type enzyme, at pH 5.0 and 25°C); 1.3 s-1 for 2,2'-azino-bis(3-ethylbenzothiazoline-6-sulfonic acid) (mutant enzyme Y288F, at pH 5.0 and 25°C); 1.5 s-1 for 2,2'-azino-bis(3-ethylbenzothiazoline-6-sulfonic acid) (mutant enzyme Y437F, at pH 5.0 and 25°C); 1.8 s-1 for 2,2'-azino-bis(3-ethylbenzothiazoline-6-sulfonic acid) (mutant enzyme Y374F, at pH 5.0 and 25°C)
Variants: Y288F (kcat is least affected by the mutation whereas Km shows significant increase compared to the wild type enzyme); Y374F (the mutation results in an overall 5.5fold decrease in catalytic efficiency as compared to the wild type enzyme); Y437F (kcat is least affected by the mutation whereas Km shows significant increase compared to the wild type enzyme)
Cloning: expressed in Escherichia coli
Names used: DtpA; DyP

Musengi, A.; Durrell, K.; Prins, A.; Khan, N.; Agunbiade, M.; Kudanga, T.; Kirby-McCullough, B.; Pletschke, B.; Burton, S.; Le Roes-Hill, M. Production and characterisation of a novel actinobacterial DyP-type peroxidase and its application in coupling of phenolic monomers (2020), Enzyme Microb. Technol., 141, 109654 .
Organisms: Streptomyces albidoflavus, Streptomyces albidoflavus BSII#1
Substrates and products: 2,2'-azino-bis(3-ethylbenzothiazoline-6-sulfonic acid) + H2O2 + H+ -> oxidized 2,2'-azino-bis(3-ethylbenzothiazoline-6-sulfonic acid) + H2O [Streptomyces albidoflavus]; 2,4-dichlorophenol + H2O2 + H+ -> oxidized 2,4-dichlorophenol + H2O [Streptomyces albidoflavus]; 2,6-dimethoxyphenol + H2O2 + H+ -> oxidized 2,6-dimethoxyphenol + H2O [Streptomyces albidoflavus, Streptomyces albidoflavus BSII#1]; 2-aminophenol + H2O2 + H+ -> oxidized 2-aminophenol + H2O [Streptomyces albidoflavus]; Azure B + H2O2 + H+ -> oxidized Azure B + H2O (approximately 30% decolourisation is observed after 24 h (0.001 mM dye)) [Streptomyces albidoflavus]; caffeic acid + H2O2 + H+ -> oxidized caffeic acid + H2O [Streptomyces albidoflavus]; catechol + H2O2 + H+ -> oxidized catechol + H2O [Streptomyces albidoflavus]; guaiacol + H2O2 + H+ -> oxidized guaiacol + H2O [Streptomyces albidoflavus, Streptomyces albidoflavus BSII#1]; L-DOPA + H2O2 + H+ -> oxidized L-DOPA + H2O [Streptomyces albidoflavus]; no activity with 3-hydroxyanthranilic acid, 4-methylcatechol, L-tyrosine, 4-cresol, resorcinol, and syringaldazine [Streptomyces albidoflavus, Streptomyces albidoflavus BSII#1]; the enzyme also successfully catalyses coupling reactions between several phenolic monomer pairs including catechin-caffeic acid, catechin-catechol, catechin-guaiacol and guaiacol-syringaldazine [Streptomyces albidoflavus, Streptomyces albidoflavus BSII#1]; phenol + H2O2 + H+ -> oxidized phenol + H2O [Streptomyces albidoflavus]; pyrogallol + H2O2 + H+ -> oxidized pyrogallol + H2O [Streptomyces albidoflavus]; Reactive Black 5 + H2O2 + H+ -> oxidized Reactive Black 5 + H2O (approximately 30% decolourisation is observed after 24 h (0.001 mM dye)) [Streptomyces albidoflavus, Streptomyces albidoflavus BSII#1]; Reactive Blue 4 + H2O2 + H+ -> oxidized Reactive Blue 4 + H2O (approximately 30% decolourisation is observed after 24 h (0.001 mM dye)) [Streptomyces albidoflavus]
Cofactors: heme [Streptomyces albidoflavus]
Metals and ions: Cu2+ (about 170% activity at 1 mM) [Streptomyces albidoflavus]; not affected by Ca2+, Co2+, Fe2+, Mg2+, Mn2+, and Zn2+ [Streptomyces albidoflavus]
Inhibitors (-): 4-arbutin (24.2% inhibition at 1.0 mM, 66.4% inhibition at 50 mM) [Streptomyces albidoflavus]; acetonitrile (less than 5% residual activity at 40% (v/v)) [Streptomyces albidoflavus]; ascorbate (39.5% inhibition at 0.05 mM, complete inhibition at 0.5 mM) [Streptomyces albidoflavus]; azide (26.6% inhibition at 5 mM, 68.4% inhibition at 50 mM) [Streptomyces albidoflavus]; DMSO (less than 10% residual activity at 40% (v/v)) [Streptomyces albidoflavus]; ethanol (about 30% residual activity at 40% (v/v)) [Streptomyces albidoflavus]; H2O2 (42% inhibition at 0.01 mM, complete inhibition at 0.05 mM) [Streptomyces albidoflavus]; L-cysteine (33.9% inhibition at 0.02 mM, complete inhibition at 0.1 mM) [Streptomyces albidoflavus]; Metabisulfite (93.5% inhibition at 0.5 mM, complete inhibition at 1.0 mM) [Streptomyces albidoflavus]; methanol (about 40% residual activity at 40% (v/v)) [Streptomyces albidoflavus]; not inhibited by EDTA, SDS, and NaCl [Streptomyces albidoflavus]; Propanol (less than 40% residual activity at 30% (v/v)) [Streptomyces albidoflavus]
KM: 0.95 mM for 2,4-Dichlorophenol (at pH 8.0 and 25°C) [Streptomyces albidoflavus]
Specific activity: 46.51 µmol/min/mg (after 46.51fold purification, at pH 8.0 and 25°C) [Streptomyces albidoflavus]
Subunits: homodimer (2 * 46000, SDS-PAGE) [Streptomyces albidoflavus]; homodimer (2 * 45390, calculated from amino acid sequence) [Streptomyces albidoflavus]
pH optimum: 3 (the enzyme has two pH optima at 3.0 and 8.0, depending on substrate) [Streptomyces albidoflavus]; 8 (the enzyme has two pH optima at 3.0 and 8.0, depending on substrate) [Streptomyces albidoflavus]
Temperature optimum: 60 °C [Streptomyces albidoflavus]
Temperature range: 5-80 °C (the enzyme is active over a wide temperature range (from 5 to 80°C)) [Streptomyces albidoflavus]
pI: 6.7 (calculated from amino acid sequence) [Streptomyces albidoflavus]
pH stability: 5-9 (more than 50% activity after 24 h between pH 5.0-9.0, total loss of activity after the enzyme is incubated at pH 3.0-4.0, and more than 90% loss of activity at pH 4.5) [Streptomyces albidoflavus]
Thermal stability: 30-80 °C (the enzyme remains stable at temperatures of up to 80°C for 60 min) [Streptomyces albidoflavus]
Purification: acetone precipitation and ultrafiltration [Streptomyces albidoflavus]
Names used: DyP [Streptomyces albidoflavus]